Perturbations to host-cell autophagy, induced by SARS-CoV-2 proteins
Homo sapiens pathway, WikiPathways WP4936
Classified as: COVID-19; altered autophagy pathway; infectious disease pathway

Overview of perturbations to host-cell autophagy, induced by distinct proteins of SARS-CoV-2, derived from the network diffusion model and overlaid with the changes in protein levels, ubiquitination and phosphorylation induced by SARS-CoV-2 infection.
Protein phosphorylation sites were added based on information from PhosphoSitePlus (R), www.phosphosite.org.

Interactions:
- AKT1 {S477-P at Ser477} -| TSC2 (AKT1) {S981-Ub, S664-P, T1462-P, S1155-Ub}
- PKM -> AKT1S1 {S183-P at Ser183} (dashed line)
- orf3 (3a) binds RHEB
- RHEB -> MLST8:MTOR {S2478-P at Ser2478}:DEPTOR {S244-P at Ser244}:RPTOR {S722-P at Ser722} complex
- MLST8:MTOR {S2478-P at Ser2478}:DEPTOR {S244-P at Ser244}:RPTOR {S722-P at Ser722} complex -> AKT1S1 {S183-P at Ser183}
- MLST8:MTOR {S2478-P at Ser2478}:DEPTOR {S244-P at Ser244}:RPTOR {S722-P at Ser722} complex -> P70S6K (RPS6KB1) (dashed line)
- MLST8:MTOR {S2478-P at Ser2478}:DEPTOR {S244-P at Ser244}:RPTOR {S722-P at Ser722} complex -> LARP1 {S766-P at Ser766}
- MLST8:MTOR {S2478-P at Ser2478}:DEPTOR {S244-P at Ser244}:RPTOR {S722-P at Ser722} complex -| (ATG13, RB1CC1 {S1222-P at Ser1222}, ULK1 {S638-P, S623-P, S469-P, S556-P, T660-P})
- P70S6K (RPS6KB1) -> EIF4B {S459-P, S93-P, S283-P, S422-P, S425-P, S445-P}
- P70S6K (RPS6KB1) -> RPS6 {S203-Ub, K58-Ub, K143-Ub, S236-P, K149-Ub}
- LAMTOR1 {S98-P at Ser98, K20-Ub at Lys20, S27-P at Ser27, S144-P at Ser144, S42-P at Ser42} -> MLST8:MTOR {S2478-P at Ser2478}:DEPTOR {S244-P at Ser244}:RPTOR {S722-P at Ser722} complex
- GSK3 (AKT1) -> TSC2 (AKT1) {S981-Ub, S664-P, T1462-P, S1155-Ub}
- GSK3 (AKT1) -| RHEB
- AMPK (PRKAA2) -| MLST8:MTOR {S2478-P at Ser2478}:DEPTOR {S244-P at Ser244}:RPTOR {S722-P at Ser722} complex
- VPS41 is linked to RAB7A {S72-P at Ser72}
- VPS39 is linked to RAB7A {S72-P at Ser72}
- DEPTOR {S244-P at Ser244} -| MTOR {S2478-P at Ser2478}
- orf3 (3a) binds HOPS COMPLEX (VPS16:VPS11:VPS41:VPS18:VPS33A {K278-Ub}:VPS39 complex)
- HOPS COMPLEX (VPS16:VPS11:VPS41:VPS18:VPS33A {K278-Ub}:VPS39 complex) -> VAMP8 {K47-Ub, K59-Ub}
- VPS33A {K278-Ub} is linked to SNAREs
- Phagophore [nucleus] -> Autophagosome/ Late endosome (promoted by CALCOCO2, TMEM59 {K302-Ub, K287-Ub, K315-Ub}, PPP1R9A, OPTN {K435-Ub, K424-Ub, K448-Ub, S526-P}, (ATG13, RB1CC1 {S1222-P at Ser1222}, ULK1 {S638-P, S623-P, S469-P, S556-P, T660-P}), SQSTM1 {S272-P, S306-P}, GABARAPL2 {K13-Ub} (itself with ATG4A, ATG7, ATG3); inhibited by RPS6 {S203-Ub, K58-Ub, K143-Ub, S236-P, K149-Ub}; with ATG5:ATG12:ATG16L (ATG16L1) complex (itself promoted by ATG2B {S1767-P, S255-P, S497-P, S1579-P}))
- Autophagosome/ Late endosome -> Autophago lysosome (promoted by VAMP8 {K47-Ub, K59-Ub}, Lysosome)
- orf3 (3a) binds TAX1BP1
- orf3 (3a) binds GABARAPL2 {K13-Ub}
- GABARAPL2 {K13-Ub} is linked to MAP1LC3B {K42-Ub}
- nsp6 binds PPP1R9A
- nsp6 binds ATG9A {S656-P, S828-P}
- nsp6 binds NBR1
- ATG9A {S656-P, S828-P} -> Phagophore (dashed line)
- Binding binds Binding

Also drawn, without a connecting line: LAMP2 {K402-Ub}; APOB

Genes and proteins (46): MLST8, ATG5, VPS16, VPS11, LARP1, ATG13, PRKAA2, TAX1BP1, PKM, SQSTM1, PPP1R9A, OPTN, MAP1LC3B, ATG7, RAB7A, VPS41, CALCOCO2, GABARAPL2, ATG4A, MTOR, RPS6KB1, ATG3, DEPTOR, RPS6, ATG12, AKT1, RB1CC1, VPS18, AKT1S1, 3a, ATG16L1, RHEB, RPTOR, ULK1, VPS33A, ATG9A, VPS39, nsp6, EIF4B, LAMP2, APOB, NBR1, VAMP8, TMEM59, LAMTOR1, ATG2B

Diagram labels: Cargo sequestration; Fusion
Notes on components:
- PPP1R9A: Also known as NRB1
- orf3 (3a): orf3 has no identifiers, but orf3a and orf3b do, and orf3a is the only one with enough amino acids to be structure in Figure 3
Literature for components:
- nsp6: PMID 33845483
References:
- Alexey Stukalov, Virginie Girault, Vincent Grass, Valter Bergant, Ozge Karayel, Christian Urban, Darya A. Haas, Yiqi Huang, Lila Oubraham, Anqi Wang, Sabri M. Hamad, Antonio Piras, Maria Tanzer, Fynn M. Hansen, Thomas Enghleitner, Maria Reinecke, Teresa M. Lavacca, Rosina Ehmann, Roman Wölfel, Jörg Jores, Bernhard Kuster, Ulrike Protzer, Roland Rad, John Ziebuhr, Volker Thiel, Pietro Scaturro, Matthias Mann, Andreas Pichlmair (2020) Multi-level proteomics reveals host-perturbation strategies of SARS-CoV-2 and SARS-CoV Nature. PMID 33845483